Pathway figure: The osteoblastogenesis signaling pathway and its lncRNA-induced regulation
Paper: The Regulatory Role of Long Non-Coding RNAs in the Development and Progression of Osteoporosis. Rogelio F. Jiménez-Ortega, et al. Int J Mol Sci. 2025 May;26(9). PMC12072397, F3
Automatic matches of the figure's words to Homo sapiens gene names (unchecked): NOTUM, CER1, SFRP1, RSPO1, RNF43, LGR4, ZNRF3, WNT3, SOST, BAMBI, NUMB, LRP5, LRP6, DKK1, DKK2, FRAT1, CSNK1E, DANCR, CTNNB1, HOTTIP, SOX17, TUG1, GPC4, CHRD, NBL1, NOG, RYK, ROR2, ROR1, INVS, RAC1, RHOA, SIRT1, PSEN1, SIAH1, ROCK2, CACYBP, SKP1, APC, CUL1, ROCK1, CBY1, PRKCA, SMAD4, SMAD3, EP300, MALAT1, CTNND2, TCF7, NLK, DLX5, FOSL1, MMP7, JUN, MYC, RUNX2, HOTAIR, KCNQ1OT1, ID1

Caption: Schematic of the osteoblastogenesis signaling pathway and its lncRNA-induced regulation. The regulatory role of lncRNAs on miRNAs and target genes is shown. LncRNAs can directly (solid lines) or indirectly (dashed lines) inhibit key genes for osteoblast differentiation
